Nutrient regulation of pancreatic Beta-cell proliferation
Nutrient regulation of pancreatic β-cell proliferation. Valentine S. Moullé, et al. Biochimie. ;143:10-17. PMC5714692, F2

Lipid metabolites, including fatty acids (FA), activate cell surface G protein-coupled receptors (GPCR) such as Gpr40, Gpr120 and Gpr119, or enter the β cell via transporters (CD36). Once inside the cell FA are activated by fatty acid-CoA ligase (ACSL) to generate acyl-CoA. Acyl-CoA is a substrate for mitochondrial β-oxidation, however in the presence of high glucose concentrations malonyl-CoA inhibits the enzyme carnitine palmitoyl transferase 1 (CPT1) blunting β-oxidation and shunting acyl-CoA towards the glycerolipid/free fatty acid (GL/FFA) cycle, which generates triglycerides (TG) and mono- (MAG) and di-acyglycerols (DAG), or the sphingolipid synthesis pathway, which generates ceramides and sphingosine-1-phosphate (S1P) among other metabolites. Together these metabolites regulate insulin secretion, however, their role in β-cell proliferation has yet to be demonstrated.

Automatic matches of the figure's words to Homo sapiens gene names (unchecked): CD36, TG, MAG
